PPP4R3A (SMEK homolog 1, suppressor of mek1 (Dictyostelium))
Signalling relations curated in SPIKE. Organism: Homo sapiens.

Interacts with: PPP4C (IP) [PMID 17353931]; MAPK14 (Y2H) [PMID 20936779]